Causal activity model. Organism: Mus musculus.

1. activity of Abcc1 [PMID 26454883]
   is causally upstream of or within step 2 (response to xenobiotic stimulus) [PMID 26454883]
2. response to xenobiotic stimulus
   input: sulforaphane [PMID 26454883]
3. ABC-type transporter activity, enabled by Abcc1 [PMID 26454883]
   occurs in: keratinocyte [PMID 26454883]
4. activity of Abcc1 [PMID 26454883]
   is causally upstream of or within step 5 (cell growth) [PMID 26454883]
5. cell growth
   occurs in: keratinocyte [PMID 26454883]
6. activity of Nfe2l2 [PMID 26454883]
   is causally upstream of or within step 7 (response to xenobiotic stimulus) [PMID 26454883]
7. response to xenobiotic stimulus
   input: sulforaphane [PMID 26454883]

Gene products: Abcc1, Nfe2l2

Model: Abcc1, Nfe2l2 mouse PMID:26454883